Canonical Wnt ligands induce two mutually exclusive Dvl2- and Fyn-dependent arms
Intracellular Signals Activated by Canonical Wnt Ligands Independent of GSK3 Inhibition and β-Catenin Stabilization. Antonio García de Herreros, et al. Cells. 2019 Oct;8(10):1148. PMC6829497, F1

Canonical Wnt ligands induce two mutually exclusive Dvl2- and Fyn-dependent arms. (a) In Wnt OFF, LRP5/6 co-receptor interacts through p120-catenin and E-cadherin with inactive CK1ε and Src (both inactive kinases are shown in yellow). (b) Wnt3a promotes that PP2A phosphatase, associated to Fz2 through the PR61ε regulatory subunit, moves closer to CK1ε, and dephosphorylates and activates CK1ε (in orange). (c) CK1ε increases Dvl2 phosphorylation and its binding to Fz2. (d) Dvl2′s association leads to signalosome assembly, axin recruitment, and further responses of this pathway. (e) LRP5/6 dimerization promotes Src activation and (f) Src-dependent phosphorylation of Tyr552 in Fz2. (g) Phospho-Tyr552 binds and activates Fyn, promoting the phosphorylation of Stat3. Fyn also phosphorylates β-catenin Tyr142, releasing β-catenin from α-catenin and cadherin and thereby facilitating its transcriptional activity.

Candidate Homo sapiens genes, from OCR of the figure and alias matching: SRC, WNT3A, STAT3, LRP6, LRP5
Candidate Mus musculus genes, from OCR of the figure and alias matching: Src, Wnt3a, Stat3, Fyn, Lrp6, Lrp5
